MNXR205020: reaction in the MetaNetX namespace

Reaction: hexacosanoyl-CoA (MNXM1103880) + (S)-carnitine (MNXM1105736) = CoA (MNXM727276) + Hexacosanoyl Carnitine (MNXM8714)
Mass and charge balanced.
Compounds:
- hexacosanoyl-CoA (MNXM1103880; chebi:64868), C47H82N7O17P3S, charge -4, SMILES CCCCCCCCCCCCCCCCCCCCCCCCCC(=O)SCCNC(=O)CCNC(=O)[C@H](O)C(C)(C)COP(=O)([O-])OP(=O)([O-])OC[C@H]1O[C@@H](N2C=NC3=C2N=CN=C3N)[C@H](O)[C@@H]1OP(=O)([O-])[O-]
- (S)-carnitine (MNXM1105736; chebi:11060), C7H15NO3, charge 0, SMILES C[N+](C)(C)C[C@@H](O)CC(=O)[O-]
- CoA (MNXM727276; chebi:57287), C21H32N7O16P3S, charge -4, SMILES CC(C)(COP(=O)([O-])OP(=O)([O-])OC[C@H]1O[C@@H](N2C=NC3=C2N=CN=C3N)[C@H](O)[C@@H]1OP(=O)([O-])[O-])[C@@H](O)C(=O)NCCC(=O)NCCS
- Hexacosanoyl Carnitine (MNXM8714; chebi:139536), C33H65NO4, charge 0, SMILES CCCCCCCCCCCCCCCCCCCCCCCCCC(=O)OC(CC(=O)[O-])C[N+](C)(C)C

The same reaction in each source database:
- VMH HEXCCPT1: L-Carnitine + Hexacosanoyl-CoA (n-C26:0CoA) => Coenzyme A + hexacosanoyl carnitine
- VMH HEXCCPT2: Coenzyme A + hexacosanoyl carnitine => L-Carnitine + Hexacosanoyl-CoA (n-C26:0CoA)
- VMH HMR_2917: Coenzyme A + hexacosanoyl carnitine => L-Carnitine + Hexacosanoyl-CoA (n-C26:0CoA)
